Caption: Common alterations in fluorosis‐homeostasis & autophagy. (a) NO is an important cellular signalling molecule. It helps modulate vascular tone, insulin secretion, airway tone and peristalsis, and is involved in angiogenesis and neural development. The PI3K/AKT/eNOS pathway plays a crucial role in homeostasis. Excessive fluoride exposure causes reduced expression of NO, which leads to damage of tissues and organs. (b) The kinase mTOR is a critical regulator of autophagy induction, with activated mTOR (PI3K‐1/Akt and MAPK/Erk1/2 signalling) suppressing autophagy. Fluoride can inhibit these pathways, so may lead to the development of autophagy. Besides, excessive fluoride exposure activates SIRT1/autophagy via JNK signalling
Paper: The pathogenesis of endemic fluorosis: Research progress in the last 5 years. Wei Wei, et al. J Cell Mol Med. 2019 Apr;23(4):2333-2342. PMC6433665, F4
Pathway figure: Common alterations in fluorosis‐homeostasis & autophagy
